A lipid-related gene of Mus musculus (LIPID MAPS Proteome Database).

Similarity: Contains 1 SH3 domain.
GO function: fatty acid binding (IDA); lysophosphatidic acid acyltransferase activity (IDA)
GO process: apoptotic process (ISO); phosphatidic acid biosynthetic process (IDA); phospholipid biosynthetic process (IDA); positive regulation of protein insertion into mitochondrial membrane involved in apoptotic signaling pathway (IMP); 'de novo' posttranslational protein folding (IDA)
GO component: cytosol (ISO); endoplasmic reticulum (IC); membrane (IDA); mitochondrial envelope (ISO); protein complex (IDA)
Domains: Arfaptin homology (AH) domain/BAR domain; BAR domain; Endophilin-B1; SH3_domain

Name of this entry: Sh3glb1, SH3-domain GRB2-like B1 (endophilin) (Mus musculus).